TPH1: innate immunity interactions
Curated in InnateDB. Organism: Homo sapiens.

APP interacts with TPH1 (physical association). protein array, PMID 21832049